FCMR (Fas apoptotic inhibitory molecule 3)
Signalling relations curated in SPIKE. Organism: Homo sapiens.

- Downstream: FCMR inhibits (-) pid_m_201618_FASLG/FAS/FADD/FAF1/Caspase 10, acting on CASP10. Generated from PID catalysis pid_i_200473_inhibitor_1 and reaction (pid_i_200473) [Micheau 2002, PMID 12215447] [Hitoshi 1998, PMID 9586636] [Hayakawa 2002, PMID 11865194]